cyanidin 3-O-[2"-O-(xylosyl)] glucoside (cpd31646) in ModelSEED biochemistry

formula C26H28O15, charge 0, mass 579.49; SMILES [O-]c1cc(O)cc2[o+]c(-c3ccc(O)c(O)c3)c(O[C@@H]3O[C@H](CO)[C@@H](O)[C@H](O)[C@H]3O[C@@H]3OC[C@@H](O)[C@H](O)[C@H]3O)cc12; InChIKey ZPPQIOUITZSYAO-AOBOYTTNSA-N

Synonyms: cyanidin 3-O-beta-D-sambubioside; cyanidin 3-sambubioside; cyanidin-3-xyloglucoside; sambicyanin

MetaCyc CPD-16535

Formed in:
- UDP-xylose + Cyanidin 3-O-glucoside <=> UDP + H+ + cyanidin 3-O-[2"-O-(xylosyl)] glucoside (rxn44863)
Consumed in:
- 4-Coumaroyl-CoA + cyanidin 3-O-[2"-O-(xylosyl)] glucoside <=> CoA + H+ + cyanidin 3-O-[2"-O-xylosyl) 6"-O-(p-coumaroyl) glucoside (rxn42077)
- Caffeoyl-CoA + cyanidin 3-O-[2"-O-(xylosyl)] glucoside <=> CoA + H+ + cyanidin 3-O-[2"-O-xylosyl) 6"-O-(caffeoyl) glucoside (rxn43155)
- UDP-glucose + cyanidin 3-O-[2"-O-(xylosyl)] glucoside => UDP + H+ + cyanidin 3-sambubioside 5-glucoside (rxn48540)